# Immature orange (JP18)
KEGG drug D06706

## Properties
  Source: Citrus aurantium, Citrus natsudaidai
  Component: d-Limonene, Hesperidin, Naringin, Synephrine

## Efficacy
  Stomachic

## Classification
  Therapeutic category of drugs in Japan > 5  Crude drugs and Chinese medicine formulations > 51  Crude drugs > 510  Crude drugs > 5100  Crude drugs
  Risk category of Japanese OTC drugs > Third-class OTC drugs > Crude drugs > Immature citrus fruit
  Risk category of Japanese OTC drugs > Third-class OTC drugs > Crude drugs > Immature orange
  Traditional Chinese Medicine in Japan > Crude drugs > Drugs for Qi > Drugs for regulating Qi
  Traditional Chinese Medicine in Japan > Crude drugs > Drugs for pus discharge > Drugs for pus discharge
  Crude drugs > Dicot plants: rosids > Rutaceae (rue family)
  Drugs listed in the Japanese Pharmacopoeia > Crude drugs

## Comment
  Rutaceae (rue family) Citrus unripe fruit
  Major component: Naringin
  Therapeutic category: 5100
  Product: D06706<JP>

## Cross-references
  PubChem: 47208357
